Antibiotic biosynthesis in Sordaria araneosa (Pleurage araneosa) (part 2 of 2)

Class: Antibiotic biosynthesis

Member: Transcriptional regulator sdnM, gene sdnM, UniProt A0A1B4XBK2
  Location: Nucleus
  Function: Transcriptional regulator; part of the gene cluster that mediates the biosynthesis of sordarin and hypoxysordarin, glycoside antibiotics with a unique tetracyclic diterpene aglycone structure (PubMed:27072286). First, the geranylgeranyl diphosphate synthase sdnC constructs GGDP from farnesyl diphosphate and isopentenyl diphosphate (PubMed:27072286). The diterpene cyclase sdnA then catalyzes the cyclization of GGDP to afford cycloaraneosene (PubMed:27072286). Cycloaraneosene is then hydroxylated four times by the putative cytochrome P450 monooxygenases sdnB, sdnE, sdnF and sdnH to give a hydroxylated cycloaraneosene derivative such as cycloaraneosene-8,9,13,19-tetraol (PubMed:27072286). Although the order of the hydroxylations is unclear, at least C8, C9 and C13 of the cycloaraneosene skeleton are hydroxylated before the sordaricin formation (PubMed:27072286). Dehydration of the 13-hydroxy group of the hydroxylated cycloaraneosene derivative might be catalyzed by an unassigned hypothetical protein such as sdnG and sdnP to construct the cyclopentadiene moiety (PubMed:27072286). The FAD-dependent oxidoreductase sdnN is proposed to catalyze the oxidation at C9 of the hydroxylated cycloaraneosene derivative and also catalyze the Baeyer-Villiger oxidation to give the lactone intermediate (PubMed:27072286). The presumed lactone intermediate would be hydrolyzed to give an acrolein moiety and a carboxylate moiety (PubMed:27072286). Then, [4+2]cycloaddition would occur between the acrolein moiety and the cyclopentadiene moiety to give sordaricin (PubMed:27072286). SdnN might also be involved in the [4+2]cycloaddition after the hypothesized oxidation to accommodate the oxidized product and prompt the [4+2]cycloaddition (PubMed:27072286). GDP-6-deoxy-D-altrose may be biosynthesized from GDP-D-mannose by the putative GDP-mannose-4,6-dehydratase sdnI and the short-chain dehydrogenase sdnK (PubMed:27072286). The glycosyltransferase sdnJ catalyzes the attachment of 6-deoxy-D-altrose onto the 19-hydroxy group of sordaricin to give 4'-O-demethylsordarin (PubMed:27072286). The methyltransferase sdnD would complete the biosynthesis of sordarin (PubMed:27072286). Sordarin can be further modified into hypoxysordarin (PubMed:27072286). The unique acyl chain at the 3'-hydroxy group of hypoxysordarin would be constructed by an iterative type I PKS sdnO and the trans-acting polyketide methyltransferase sdnL. SdnL would be responsible for the introduction of an alpha-methyl group of the polyketide chain (PubMed:27072286). Alternatively, the beta-lactamase-like protein sdnR might be responsible for the cleavage and transfer of the polyketide chain from the PKS sdnO to sordarin (PubMed:27072286). Two putative cytochrome P450 monooxygenases, sdnQ and sdnT, might catalyze the epoxidations of the polyketide chain to complete the biosynthesis of hypoxysordarin (PubMed:27072286). Transcriptional regulators sdnM and sdnS are presumably encoded for the transcriptional regulation of the expression of the sdn gene cluster (PubMed:27072286).
  Evidence for the pathway: curator inference (PMID:27072286)
Member: FAD-dependent monooxygenase sdnN, gene sdnN, UniProt A0A1B4XBH7, EC 1.-.-.-
  Cofactors: FAD
  Function: FAD-dependent monooxygenase; part of the gene cluster that mediates the biosynthesis of sordarin and hypoxysordarin, glycoside antibiotics with a unique tetracyclic diterpene aglycone structure (PubMed:27072286). First, the geranylgeranyl diphosphate synthase sdnC constructs GGDP from farnesyl diphosphate and isopentenyl diphosphate (PubMed:27072286). The diterpene cyclase sdnA then catalyzes the cyclization of GGDP to afford cycloaraneosene (PubMed:27072286). Cycloaraneosene is then hydroxylated four times by the putative cytochrome P450 monooxygenases sdnB, sdnE, sdnF and sdnH to give a hydroxylated cycloaraneosene derivative such as cycloaraneosene-8,9,13,19-tetraol (PubMed:27072286). Although the order of the hydroxylations is unclear, at least C8, C9 and C13 of the cycloaraneosene skeleton are hydroxylated before the sordaricin formation (PubMed:27072286). Dehydration of the 13-hydroxy group of the hydroxylated cycloaraneosene derivative might be catalyzed by an unassigned hypothetical protein such as sdnG and sdnP to construct the cyclopentadiene moiety (PubMed:27072286). The FAD-dependent oxidoreductase sdnN is proposed to catalyze the oxidation at C9 of the hydroxylated cycloaraneosene derivative and also catalyze the Baeyer-Villiger oxidation to give the lactone intermediate (PubMed:27072286). The presumed lactone intermediate would be hydrolyzed to give an acrolein moiety and a carboxylate moiety (PubMed:27072286). Then, [4+2]cycloaddition would occur between the acrolein moiety and the cyclopentadiene moiety to give sordaricin (PubMed:27072286). SdnN might also be involved in the [4+2]cycloaddition after the hypothesized oxidation to accommodate the oxidized product and prompt the [4+2]cycloaddition (PubMed:27072286). GDP-6-deoxy-D-altrose may be biosynthesized from GDP-D-mannose by the putative GDP-mannose-4,6-dehydratase sdnI and the short-chain dehydrogenase sdnK (PubMed:27072286). The glycosyltransferase sdnJ catalyzes the attachment of 6-deoxy-D-altrose onto the 19-hydroxy group of sordaricin to give 4'-O-demethylsordarin (PubMed:27072286). The methyltransferase sdnD would complete the biosynthesis of sordarin (PubMed:27072286). Sordarin can be further modified into hypoxysordarin (PubMed:27072286). The unique acyl chain at the 3'-hydroxy group of hypoxysordarin would be constructed by an iterative type I PKS sdnO and the trans-acting polyketide methyltransferase sdnL. SdnL would be responsible for the introduction of an alpha-methyl group of the polyketide chain (PubMed:27072286). Alternatively, the beta-lactamase-like protein sdnR might be responsible for the cleavage and transfer of the polyketide chain from the PKS sdnO to sordarin (PubMed:27072286). Two putative cytochrome P450 monooxygenases, sdnQ and sdnT, might catalyze the epoxidations of the polyketide chain to complete the biosynthesis of hypoxysordarin (PubMed:27072286). Transcriptional regulators sdnM and sdnS are presumably encoded for the transcriptional regulation of the expression of the sdn gene cluster (PubMed:27072286).
  Evidence for the pathway: curator inference (PMID:27072286)
Member: Highly reducing polyketide synthase sdnO, gene sdnO, UniProt A0A1B4XBH3, EC 2.3.1.-
  Function: Highly reducing polyketide synthase; part of the gene cluster that mediates the biosynthesis of sordarin and hypoxysordarin, glycoside antibiotics with a unique tetracyclic diterpene aglycone structure (PubMed:27072286). First, the geranylgeranyl diphosphate synthase sdnC constructs GGDP from farnesyl diphosphate and isopentenyl diphosphate (PubMed:27072286). The diterpene cyclase sdnA then catalyzes the cyclization of GGDP to afford cycloaraneosene (PubMed:27072286). Cycloaraneosene is then hydroxylated four times by the putative cytochrome P450 monooxygenases sdnB, sdnE, sdnF and sdnH to give a hydroxylated cycloaraneosene derivative such as cycloaraneosene-8,9,13,19-tetraol (PubMed:27072286). Although the order of the hydroxylations is unclear, at least C8, C9 and C13 of the cycloaraneosene skeleton are hydroxylated before the sordaricin formation (PubMed:27072286). Dehydration of the 13-hydroxy group of the hydroxylated cycloaraneosene derivative might be catalyzed by an unassigned hypothetical protein such as sdnG and sdnP to construct the cyclopentadiene moiety (PubMed:27072286). The FAD-dependent oxidoreductase sdnN is proposed to catalyze the oxidation at C9 of the hydroxylated cycloaraneosene derivative and also catalyze the Baeyer-Villiger oxidation to give the lactone intermediate (PubMed:27072286). The presumed lactone intermediate would be hydrolyzed to give an acrolein moiety and a carboxylate moiety (PubMed:27072286). Then, [4+2]cycloaddition would occur between the acrolein moiety and the cyclopentadiene moiety to give sordaricin (PubMed:27072286). SdnN might also be involved in the [4+2]cycloaddition after the hypothesized oxidation to accommodate the oxidized product and prompt the [4+2]cycloaddition (PubMed:27072286). GDP-6-deoxy-D-altrose may be biosynthesized from GDP-D-mannose by the putative GDP-mannose-4,6-dehydratase sdnI and the short-chain dehydrogenase sdnK (PubMed:27072286). The glycosyltransferase sdnJ catalyzes the attachment of 6-deoxy-D-altrose onto the 19-hydroxy group of sordaricin to give 4'-O-demethylsordarin (PubMed:27072286). The methyltransferase sdnD would complete the biosynthesis of sordarin (PubMed:27072286). Sordarin can be further modified into hypoxysordarin (PubMed:27072286). The unique acyl chain at the 3'-hydroxy group of hypoxysordarin would be constructed by an iterative type I PKS sdnO and the trans-acting polyketide methyltransferase sdnL. SdnL would be responsible for the introduction of an alpha-methyl group of the polyketide chain (PubMed:27072286). Alternatively, the putative beta-lactamase-like sdnR might be responsible for the cleavage and transfer of the polyketide chain from the PKS sdnO to sordarin (PubMed:27072286). Two putative cytochrome P450 monooxygenases, sdnQ and sdnT, might catalyze the epoxidations of the polyketide chain to complete the biosynthesis of hypoxysordarin (PubMed:27072286). Transcriptional regulators sdnM and sdnS are presumably encoded for the transcriptional regulation of the expression of the sdn gene cluster (PubMed:27072286).
  Evidence for the pathway: curator inference (PMID:27072286)
Member: Sordarin/hypoxysordarin biosynthesis cluster protein P, gene sdnP, UniProt A0A1B4XBI5
  Location: Membrane; Multi-pass membrane protein
  Function: Part of the gene cluster that mediates the biosynthesis of sordarin and hypoxysordarin, glycoside antibiotics with a unique tetracyclic diterpene aglycone structure (PubMed:27072286). First, the geranylgeranyl diphosphate synthase sdnC constructs GGDP from farnesyl diphosphate and isopentenyl diphosphate (PubMed:27072286). The diterpene cyclase sdnA then catalyzes the cyclization of GGDP to afford cycloaraneosene (PubMed:27072286). Cycloaraneosene is then hydroxylated four times by the putative cytochrome P450 monooxygenases sdnB, sdnE, sdnF and sdnH to give a hydroxylated cycloaraneosene derivative such as cycloaraneosene-8,9,13,19-tetraol (PubMed:27072286). Although the order of the hydroxylations is unclear, at least C8, C9 and C13 of the cycloaraneosene skeleton are hydroxylated before the sordaricin formation (PubMed:27072286). Dehydration of the 13-hydroxy group of the hydroxylated cycloaraneosene derivative might be catalyzed by an unassigned hypothetical protein such as sdnG and sdnP to construct the cyclopentadiene moiety (PubMed:27072286). The FAD-dependent oxidoreductase sdnN is proposed to catalyze the oxidation at C9 of the hydroxylated cycloaraneosene derivative and also catalyze the Baeyer-Villiger oxidation to give the lactone intermediate (PubMed:27072286). The presumed lactone intermediate would be hydrolyzed to give an acrolein moiety and a carboxylate moiety (PubMed:27072286). Then, [4+2]cycloaddition would occur between the acrolein moiety and the cyclopentadiene moiety to give sordaricin (PubMed:27072286). SdnN might also be involved in the [4+2]cycloaddition after the hypothesized oxidation to accommodate the oxidized product and prompt the [4+2]cycloaddition (PubMed:27072286). GDP-6-deoxy-D-altrose may be biosynthesized from GDP-D-mannose by the putative GDP-mannose-4,6-dehydratase sdnI and the short-chain dehydrogenase sdnK (PubMed:27072286). The glycosyltransferase sdnJ catalyzes the attachment of 6-deoxy-D-altrose onto the 19-hydroxy group of sordaricin to give 4'-O-demethylsordarin (PubMed:27072286). The methyltransferase sdnD would complete the biosynthesis of sordarin (PubMed:27072286). Sordarin can be further modified into hypoxysordarin (PubMed:27072286). The unique acyl chain at the 3'-hydroxy group of hypoxysordarin would be constructed by an iterative type I PKS sdnO and the trans-acting polyketide methyltransferase sdnL. SdnL would be responsible for the introduction of an alpha-methyl group of the polyketide chain (PubMed:27072286). Alternatively, the beta-lactamase-like protein sdnR might be responsible for the cleavage and transfer of the polyketide chain from the PKS sdnO to sordarin (PubMed:27072286). Two putative cytochrome P450 monooxygenases, sdnQ and sdnT, might catalyze the epoxidations of the polyketide chain to complete the biosynthesis of hypoxysordarin (PubMed:27072286). Transcriptional regulators sdnM and sdnS are presumably encoded for the transcriptional regulation of the expression of the sdn gene cluster (PubMed:27072286).
  Evidence for the pathway: curator inference (PMID:27072286)
Member: Cytochrome P450 monooxygenase sdnQ, gene sdnQ, UniProt A0A1B4XBI1, EC 1.-.-.-
  Cofactors: heme
  Location: Membrane; Single-pass membrane protein
  Function: Cytochrome P450 monooxygenase; part of the gene cluster that mediates the biosynthesis of sordarin and hypoxysordarin, glycoside antibiotics with a unique tetracyclic diterpene aglycone structure (PubMed:27072286). First, the geranylgeranyl diphosphate synthase sdnC constructs GGDP from farnesyl diphosphate and isopentenyl diphosphate (PubMed:27072286). The diterpene cyclase sdnA then catalyzes the cyclization of GGDP to afford cycloaraneosene (PubMed:27072286). Cycloaraneosene is then hydroxylated four times by the putative cytochrome P450 monooxygenases sdnB, sdnE, sdnF and sdnH to give a hydroxylated cycloaraneosene derivative such as cycloaraneosene-8,9,13,19-tetraol (PubMed:27072286). Although the order of the hydroxylations is unclear, at least C8, C9 and C13 of the cycloaraneosene skeleton are hydroxylated before the sordaricin formation (PubMed:27072286). Dehydration of the 13-hydroxy group of the hydroxylated cycloaraneosene derivative might be catalyzed by an unassigned hypothetical protein such as sdnG and sdnP to construct the cyclopentadiene moiety (PubMed:27072286). The FAD-dependent oxidoreductase sdnN is proposed to catalyze the oxidation at C9 of the hydroxylated cycloaraneosene derivative and also catalyze the Baeyer-Villiger oxidation to give the lactone intermediate (PubMed:27072286). The presumed lactone intermediate would be hydrolyzed to give an acrolein moiety and a carboxylate moiety (PubMed:27072286). Then, [4+2]cycloaddition would occur between the acrolein moiety and the cyclopentadiene moiety to give sordaricin (PubMed:27072286). SdnN might also be involved in the [4+2]cycloaddition after the hypothesized oxidation to accommodate the oxidized product and prompt the [4+2]cycloaddition (PubMed:27072286). GDP-6-deoxy-D-altrose may be biosynthesized from GDP-D-mannose by the putative GDP-mannose-4,6-dehydratase sdnI and the short-chain dehydrogenase sdnK (PubMed:27072286). The glycosyltransferase sdnJ catalyzes the attachment of 6-deoxy-D-altrose onto the 19-hydroxy group of sordaricin to give 4'-O-demethylsordarin (PubMed:27072286). The methyltransferase sdnD would complete the biosynthesis of sordarin (PubMed:27072286). Sordarin can be further modified into hypoxysordarin (PubMed:27072286). The unique acyl chain at the 3'-hydroxy group of hypoxysordarin would be constructed by an iterative type I PKS sdnO and the trans-acting polyketide methyltransferase sdnL. SdnL would be responsible for the introduction of an alpha-methyl group of the polyketide chain (PubMed:27072286). Alternatively, the beta-lactamase-like protein sdnR might be responsible for the cleavage and transfer of the polyketide chain from the PKS sdnO to sordarin (PubMed:27072286). Two putative cytochrome P450 monooxygenases, sdnQ and sdnT, might catalyze the epoxidations of the polyketide chain to complete the biosynthesis of hypoxysordarin (PubMed:27072286). Transcriptional regulators sdnM and sdnS are presumably encoded for the transcriptional regulation of the expression of the sdn gene cluster (PubMed:27072286).
  Evidence for the pathway: curator inference (PMID:27072286)
Member: Beta-lactamase-like protein sdnR, gene sdnR, UniProt A0A1B4XBI2, EC 3.5.-.-
  Function: Beta-lactamase-like protein; part of the gene cluster that mediates the biosynthesis of sordarin and hypoxysordarin, glycoside antibiotics with a unique tetracyclic diterpene aglycone structure (PubMed:27072286). First, the geranylgeranyl diphosphate synthase sdnC constructs GGDP from farnesyl diphosphate and isopentenyl diphosphate (PubMed:27072286). The diterpene cyclase sdnA then catalyzes the cyclization of GGDP to afford cycloaraneosene (PubMed:27072286). Cycloaraneosene is then hydroxylated four times by the putative cytochrome P450 monooxygenases sdnB, sdnE, sdnF and sdnH to give a hydroxylated cycloaraneosene derivative such as cycloaraneosene-8,9,13,19-tetraol (PubMed:27072286). Although the order of the hydroxylations is unclear, at least C8, C9 and C13 of the cycloaraneosene skeleton are hydroxylated before the sordaricin formation (PubMed:27072286). Dehydration of the 13-hydroxy group of the hydroxylated cycloaraneosene derivative might be catalyzed by an unassigned hypothetical protein such as sdnG and sdnP to construct the cyclopentadiene moiety (PubMed:27072286). The FAD-dependent oxidoreductase sdnN is proposed to catalyze the oxidation at C9 of the hydroxylated cycloaraneosene derivative and also catalyze the Baeyer-Villiger oxidation to give the lactone intermediate (PubMed:27072286). The presumed lactone intermediate would be hydrolyzed to give an acrolein moiety and a carboxylate moiety (PubMed:27072286). Then, [4+2]cycloaddition would occur between the acrolein moiety and the cyclopentadiene moiety to give sordaricin (PubMed:27072286). SdnN might also be involved in the [4+2]cycloaddition after the hypothesized oxidation to accommodate the oxidized product and prompt the [4+2]cycloaddition (PubMed:27072286). GDP-6-deoxy-D-altrose may be biosynthesized from GDP-D-mannose by the putative GDP-mannose-4,6-dehydratase sdnI and the short-chain dehydrogenase sdnK (PubMed:27072286). The glycosyltransferase sdnJ catalyzes the attachment of 6-deoxy-D-altrose onto the 19-hydroxy group of sordaricin to give 4'-O-demethylsordarin (PubMed:27072286). The methyltransferase sdnD would complete the biosynthesis of sordarin (PubMed:27072286). Sordarin can be further modified into hypoxysordarin (PubMed:27072286). The unique acyl chain at the 3'-hydroxy group of hypoxysordarin would be constructed by an iterative type I PKS sdnO and the trans-acting polyketide methyltransferase sdnL. SdnL would be responsible for the introduction of an alpha-methyl group of the polyketide chain (PubMed:27072286). Alternatively, the beta-lactamase-like protein sdnR might be responsible for the cleavage and transfer of the polyketide chain from the PKS sdnO to sordarin (PubMed:27072286). Two putative cytochrome P450 monooxygenases, sdnQ and sdnT, might catalyze the epoxidations of the polyketide chain to complete the biosynthesis of hypoxysordarin (PubMed:27072286). Transcriptional regulators sdnM and sdnS are presumably encoded for the transcriptional regulation of the expression of the sdn gene cluster (PubMed:27072286).
  Evidence for the pathway: curator inference (PMID:27072286)
Member: Transcription factor sdnS, gene sdnS, UniProt A0A1B4XBH9
  Location: Nucleus
  Function: Transcription factor; part of the gene cluster that mediates the biosynthesis of sordarin and hypoxysordarin, glycoside antibiotics with a unique tetracyclic diterpene aglycone structure (PubMed:27072286). First, the geranylgeranyl diphosphate synthase sdnC constructs GGDP from farnesyl diphosphate and isopentenyl diphosphate (PubMed:27072286). The diterpene cyclase sdnA then catalyzes the cyclization of GGDP to afford cycloaraneosene (PubMed:27072286). Cycloaraneosene is then hydroxylated four times by the putative cytochrome P450 monooxygenases sdnB, sdnE, sdnF and sdnH to give a hydroxylated cycloaraneosene derivative such as cycloaraneosene-8,9,13,19-tetraol (PubMed:27072286). Although the order of the hydroxylations is unclear, at least C8, C9 and C13 of the cycloaraneosene skeleton are hydroxylated before the sordaricin formation (PubMed:27072286). Dehydration of the 13-hydroxy group of the hydroxylated cycloaraneosene derivative might be catalyzed by an unassigned hypothetical protein such as sdnG and sdnP to construct the cyclopentadiene moiety (PubMed:27072286). The FAD-dependent oxidoreductase sdnN is proposed to catalyze the oxidation at C9 of the hydroxylated cycloaraneosene derivative and also catalyze the Baeyer-Villiger oxidation to give the lactone intermediate (PubMed:27072286). The presumed lactone intermediate would be hydrolyzed to give an acrolein moiety and a carboxylate moiety (PubMed:27072286). Then, [4+2]cycloaddition would occur between the acrolein moiety and the cyclopentadiene moiety to give sordaricin (PubMed:27072286). SdnN might also be involved in the [4+2]cycloaddition after the hypothesized oxidation to accommodate the oxidized product and prompt the [4+2]cycloaddition (PubMed:27072286). GDP-6-deoxy-D-altrose may be biosynthesized from GDP-D-mannose by the putative GDP-mannose-4,6-dehydratase sdnI and the short-chain dehydrogenase sdnK (PubMed:27072286). The glycosyltransferase sdnJ catalyzes the attachment of 6-deoxy-D-altrose onto the 19-hydroxy group of sordaricin to give 4'-O-demethylsordarin (PubMed:27072286). The methyltransferase sdnD would complete the biosynthesis of sordarin (PubMed:27072286). Sordarin can be further modified into hypoxysordarin (PubMed:27072286). The unique acyl chain at the 3'-hydroxy group of hypoxysordarin would be constructed by an iterative type I PKS sdnO and the trans-acting polyketide methyltransferase sdnL. SdnL would be responsible for the introduction of an alpha-methyl group of the polyketide chain (PubMed:27072286). Alternatively, the beta-lactamase-like protein sdnR might be responsible for the cleavage and transfer of the polyketide chain from the PKS sdnO to sordarin (PubMed:27072286). Two putative cytochrome P450 monooxygenases, sdnQ and sdnT, might catalyze the epoxidations of the polyketide chain to complete the biosynthesis of hypoxysordarin (PubMed:27072286). Transcriptional regulators sdnM and sdnS are presumably encoded for the transcriptional regulation of the expression of the sdn gene cluster (PubMed:27072286).
  Evidence for the pathway: curator inference (PMID:27072286)
Member: Cytochrome P450 monooxygenase sdnT, gene sdnT, UniProt A0A1B4XBI3, EC 1.-.-.-
  Cofactors: heme
  Location: Membrane; Single-pass membrane protein
  Function: Cytochrome P450 monooxygenase; part of the gene cluster that mediates the biosynthesis of sordarin and hypoxysordarin, glycoside antibiotics with a unique tetracyclic diterpene aglycone structure (PubMed:27072286). First, the geranylgeranyl diphosphate synthase sdnC constructs GGDP from farnesyl diphosphate and isopentenyl diphosphate (PubMed:27072286). The diterpene cyclase sdnA then catalyzes the cyclization of GGDP to afford cycloaraneosene (PubMed:27072286). Cycloaraneosene is then hydroxylated four times by the putative cytochrome P450 monooxygenases sdnB, sdnE, sdnF and sdnH to give a hydroxylated cycloaraneosene derivative such as cycloaraneosene-8,9,13,19-tetraol (PubMed:27072286). Although the order of the hydroxylations is unclear, at least C8, C9 and C13 of the cycloaraneosene skeleton are hydroxylated before the sordaricin formation (PubMed:27072286). Dehydration of the 13-hydroxy group of the hydroxylated cycloaraneosene derivative might be catalyzed by an unassigned hypothetical protein such as sdnG and sdnP to construct the cyclopentadiene moiety (PubMed:27072286). The FAD-dependent oxidoreductase sdnN is proposed to catalyze the oxidation at C9 of the hydroxylated cycloaraneosene derivative and also catalyze the Baeyer-Villiger oxidation to give the lactone intermediate (PubMed:27072286). The presumed lactone intermediate would be hydrolyzed to give an acrolein moiety and a carboxylate moiety (PubMed:27072286). Then, [4+2]cycloaddition would occur between the acrolein moiety and the cyclopentadiene moiety to give sordaricin (PubMed:27072286). SdnN might also be involved in the [4+2]cycloaddition after the hypothesized oxidation to accommodate the oxidized product and prompt the [4+2]cycloaddition (PubMed:27072286). GDP-6-deoxy-D-altrose may be biosynthesized from GDP-D-mannose by the putative GDP-mannose-4,6-dehydratase sdnI and the short-chain dehydrogenase sdnK (PubMed:27072286). The glycosyltransferase sdnJ catalyzes the attachment of 6-deoxy-D-altrose onto the 19-hydroxy group of sordaricin to give 4'-O-demethylsordarin (PubMed:27072286). The methyltransferase sdnD would complete the biosynthesis of sordarin (PubMed:27072286). Sordarin can be further modified into hypoxysordarin (PubMed:27072286). The unique acyl chain at the 3'-hydroxy group of hypoxysordarin would be constructed by an iterative type I PKS sdnO and the trans-acting polyketide methyltransferase sdnL. SdnL would be responsible for the introduction of an alpha-methyl group of the polyketide chain (PubMed:27072286). Alternatively, the beta-lactamase-like protein sdnR might be responsible for the cleavage and transfer of the polyketide chain from the PKS sdnO to sordarin (PubMed:27072286). Two putative cytochrome P450 monooxygenases, sdnQ and sdnT, might catalyze the epoxidations of the polyketide chain to complete the biosynthesis of hypoxysordarin (PubMed:27072286). Transcriptional regulators sdnM and sdnS are presumably encoded for the transcriptional regulation of the expression of the sdn gene cluster (PubMed:27072286).
  Evidence for the pathway: curator inference (PMID:27072286)
